Pathway: 7-cyano-7-deazaguanine biosynthesis
Organism: Thermoplasma acidophilum (strain ATCC 25905 / DSM 1728 / JCM 9062 / NBRC 15155 / AMRC-C165)

Class: Purine metabolism

Member: 7-cyano-7-deazaguanine synthase, gene queC (Ta0951), UniProt Q9HJL6, EC 6.3.4.20
  7-carboxy-7-carbaguanine + NH4(+) + 2 ATP => 7-cyano-7-carbaguanine + 2 AMP + 2 diphosphate + 2 H(+) [RHEA:27982]
  7-carboxy-7-carbaguanine + ATP + H(+) => 7-carboxyadenylyl-7-carbaguanine + diphosphate [RHEA:85175]
  7-carboxyadenylyl-7-carbaguanine + NH4(+) => 7-amido-7-carbaguanine + AMP + 2 H(+) [RHEA:85179]
  7-amido-7-carbaguanine + ATP => 7-iminomethyladenylyl-7-carbaguanine + diphosphate [RHEA:85183]
  7-iminomethyladenylyl-7-carbaguanine => 7-cyano-7-carbaguanine + AMP + H(+) [RHEA:85187]
  Cofactors: Zn(2+)
  Function: Catalyzes the ATP-dependent conversion of 7-carboxy-7-deazaguanine (CDG) to 7-cyano-7-deazaguanine (preQ(0)).
  Evidence for the pathway: by sequence model
Member: 7-carboxy-7-deazaguanine synthase, gene queE (Ta1359), UniProt Q9HII0, EC 4.3.99.3
  6-carboxy-5,6,7,8-tetrahydropterin + H(+) = 7-carboxy-7-carbaguanine + NH4(+) [RHEA:27974]
  Cofactors: [4Fe-4S] cluster, S-adenosyl-L-methionine, Mg(2+)
  Evidence for the pathway: by sequence model
